Reactions and enzymes of one metabolic pathway
1. succinyl-CoA + acetate = acetyl-CoA + succinate
   enzyme: propionate CoA-transferase (EC 2.8.3.1); succinyl-CoA:acetate CoA-transferase (EC 2.8.3.18); propanoyl-CoA:succinate CoA transferase (EC 2.8.3.27) [Escherichia coli K-12 scpC]; acetate CoA-transferase (EC 2.8.3.8) [Escherichia coli K-12 atoA, atoD, ydiF]
   note: natural substrates
   ids: MetaCyc RXN-8807; SABIO-RK 14383; BRENDA BR50544
Gene names in square brackets are Swiss-Prot proteins with that EC number.

Pathway: acetate formation from acetyl-CoA (succinate) (MetaCyc pathway; reactions matched in BKMS-react)